Organism: Homo sapiens

Regulation collected from pathway and interaction resources:
- POU5F1 (POU domain, class 5, transcription factor 1) induces transcription of [this gene product] [ENCODE, TransmiR; PMID 18710938, 18725401]
- SOX2 (Transcription factor SOX-2) induces transcription of [this gene product] [TransmiR; PMID 18710938, 18725401]
- JMJD1C (Jumonji domain-containing protein 1C) induces transcription of [this gene product] [TransmiR; PMID 24318875]
- NANOG (Homeobox protein NANOG) induces transcription of [this gene product] [TransmiR; PMID 24040406]
- SMAD1 (SMAD family member 1) represses transcription of [this gene product] [TransmiR; PMID 22988237]
- SMAD4 (SMAD family member 4) represses transcription of [this gene product] [TransmiR; PMID 22988237]
- ZFP42 (Zinc finger protein 42 homolog) induces transcription of [this gene product] [TransmiR; PMID 18725401]

Target: hsa-miR-367
Identifier: MIMAT0000719